Intracellular source/sink in Acinetobacter baumannii AYE
Subsystem of iCN718, a genome-scale metabolic model of Acinetobacter baumannii AYE. It holds 1 reaction.

Boundary reactions, cytosol, enters the system: Acyl carrier protein.